Type: protein
Organism: Homo sapiens

Targets:
[this protein] up-regulates the activity of CCR1 by binding. PMID 20219869
[this protein] up-regulates CCR1 by binding. PMID 10734056
[this protein] up-regulates the activity of CCR2 by binding. PMID 15075201
[this protein] up-regulates the activity of CCR5 by binding. PMID 15075201, PMID 20219869

Regulator: CCL3
Identifier: P10147
Protein name: C-C motif chemokine 3